Regulatory module: Module M52: methylation
Species: Escherichia coli str. K-12 substr. MG1655
Database: Abasy Atlas
Enriched processes: methylation (GO:0032259, q = 3.9e-02)
Method: natural decomposition of the regulatory network into locally independent modules

Genes:
- lsrA: AI-2 ABC transporter - ATP binding subunit
- lsrB: Autoinducer-2 ABC transporter - periplasmic binding protein
- lsrC: Autoinducer-2 ABC transporter - membrane subunit
- lsrD: Autoinducer-2 ABC transporter - membrane subunit
- lsrF: predicted class I aldolase
- lsrG: Autoinducer 2-degrading protein
- lsrK: autoinducer-2 kinase
- lsrR: LsrR
- tam: trans-aconitate 2-methyltransferase
